Reaction: tetracenomycin B2 (MNXM12988) + 2 H(+) (MNXM1) + 2 O2 (MNXM735438) + 2 NADPH (MNXM738702) = 8-demethyltetracenomycin C (MNXM1372392) + 2 NADP(+) (MNXM5) + H2O (WATER)
Mass and charge balanced.
Compounds:
- tetracenomycin B2 (MNXM12988; chebi:32199), C22H16O8, charge 0, SMILES COC(=O)C1=C(O)C=C2C=C3C(=O)C4=C(C(=O)C3=C(O)C2=C1C)C(O)=CC(OC)=C4
- H(+) (MNXM1; mnx:PROTON), H, charge 1, SMILES [H+]
- O2 (MNXM735438; chebi:15379), O2, charge 0, SMILES O=O
- NADPH (MNXM738702; chebi:57783), C21H26N7O17P3, charge -4, SMILES NC(=O)C1=CN([C@@H]2O[C@H](COP(=O)([O-])OP(=O)([O-])OC[C@H]3O[C@@H](N4C=NC5=C4N=CN=C5N)[C@H](OP(=O)([O-])[O-])[C@@H]3O)[C@@H](O)[C@H]2O)C=CC1
- 8-demethyltetracenomycin C (MNXM1372392; chebi:31144), C22H18O11, charge 0, SMILES COC(=O)C1=C(C)C2=C(C=C1O)C=C1C(=O)[C@@]3(O)[C@H](O)C(OC)=CC(=O)[C@@]3(O)C(=O)C1=C2O
- NADP(+) (MNXM5; chebi:58349), C21H25N7O17P3, charge -3, SMILES NC(=O)C1=CC=C[N+]([C@@H]2O[C@H](COP(=O)([O-])OP(=O)([O-])OC[C@H]3O[C@@H](N4C=NC5=C4N=CN=C5N)[C@H](OP(=O)([O-])[O-])[C@@H]3O)[C@@H](O)[C@H]2O)=C1
- H2O (WATER; mnx:WATER), H2O, charge 0, SMILES [H]O[H]

The same reaction in each source database:
- MetaCyc: tetracenomycin B2 + 2 dioxygen + 2 NADPH + 2 H+ => 8-demethyltetracenomycin C + H2O + 2 NADP+
- Rhea: tetracenomycin B2 + 2 NADPH + 2 O2 + 2 H(+) = 8-demethyltetracenomycin C + 2 NADP(+) + H2O

Names: tetracenomycin A2 monooxygenase-diooxygenase
EC numbers: 1.14.13.200 (tetracenomycin A2 monooxygenase-diooxygenase)
Source identifiers: MetaCyc RXN-15407, Rhea 76467
MetaNetX MNXR196399
